EC 3.2.1.112: 2-deoxyglucosidase

Reaction catalysed:
- a 2-deoxy-alpha-D-glucoside + H2O = 2-deoxy-D-glucose + an alcohol
Class: Hydrolases (EC 3.-.-.-) > Glycosylases (EC 3.2.-.-) > Glycosidases, i.e. enzymes hydrolyzing O- and S-glycosyl compounds (EC 3.2.1.-)
Rhea reactions: a 2-deoxy-alpha-D-glucoside + H2O = 2-deoxy-D-glucose + an alcohol (RHEA:15317)
